Type: microRNA
Organism: Homo sapiens

Targets:
[this microRNA] destabilizes WNT5A by post transcriptional regulation. PMID 36917402

Regulator: miR-139-3p
Identifier: URS000023BE29_9606